CISD3 (Homo sapiens): relations recorded in Comparative Toxicogenomics Database

CISD3 is affected by Copper [PMID 20971185]; aristolochic acid A [PMID 33212167]; benzo[a]pyrene [PMID 27901495, 32717239]; ethyl methanesulfonate [PMID 23649840]; methyl methanesulfonate [PMID 23649840]; paracetamol [PMID 29067470]; sodium arsenite [PMID 34032870, 37682722]; urethane [PMID 28818685]; valproic acid [PMID 25979313].